Organometallic Compounds
Rattus norvegicus, Comparative Toxicogenomics Database, MeSH D009942

Organometallic Compounds affects the localization of protein:
- Atp1a1, Slc22a1, Slc22a2, Slc22a6, Slc22a8 (PMID 25588984)

Organometallic Compounds results in decreased activity of protein:
- Casp1, Casp3, Casp8 (PMID 18571097)

Organometallic Compounds results in decreased expression of mRNA:
- Slc22a6, Slc22a8 (PMID 25588984)

Organometallic Compounds results in decreased expression of protein:
- Slc5a1, Slc5a2 (PMID 25588984)

Effects on cell and tissue processes:
- Organometallic Compounds results in increased cell death, in Brain, Cell Line, Tumor (PMID 24905917)
- Organometallic Compounds results in decreased phosphatase activity, in Brain, Cell Line, Tumor (PMID 22027948)
